CLGN (calmegin)
Signalling relations curated in SPIKE. Organism: Homo sapiens.

Interacts with: ADAM2 (IP) [PMID 16189514]